MNXR171631: reaction in the MetaNetX namespace

Reaction: succinate semialdehyde (MNXM172) + NH4(+) (MNXM729302) + H2O2 (MNXM732620) = 4-aminobutanoate (MNXM192) + O2 (MNXM735438) + H2O (WATER)
Mass and charge balanced.
Compounds:
- succinate semialdehyde (MNXM172; chebi:57706), C4H5O3, charge -1, SMILES O=CCCC(=O)[O-]
- NH4(+) (MNXM729302; chebi:28938), H4N, charge 1, SMILES [H][N+]([H])([H])[H]
- H2O2 (MNXM732620; chebi:16240), H2O2, charge 0, SMILES [H]OO[H]
- 4-aminobutanoate (MNXM192; chebi:59888), C4H9NO2, charge 0, SMILES [NH3+]CCCC(=O)[O-]
- O2 (MNXM735438; chebi:15379), O2, charge 0, SMILES O=O
- H2O (WATER; mnx:WATER), H2O, charge 0, SMILES [H]O[H]

The same reaction in each source database:
- Rhea 61280: 4-aminobutanoate + O2 + H2O = succinate semialdehyde + H2O2 + NH4(+)
